MNXR115026: Branched-chain acyl-CoA dehydrogenase

Reaction: (2E)-2-methylbut-2-enoyl-CoA (MNXM1364002) + a reduced electron-transfer flavoprotein (MNXM2229) = (2S)-2-methylbutanoyl-CoA (MNXM1364163) + an oxidized electron-transfer flavoprotein (MNXM53428)
Not balanced or not checked.
Compounds:
- (2E)-2-methylbut-2-enoyl-CoA (MNXM1364002; chebi:57337), C26H38N7O17P3S, charge -4, SMILES C/C=C(\C)C(=O)SCCNC(=O)CCNC(=O)[C@H](O)C(C)(C)COP(=O)([O-])OP(=O)([O-])OC[C@H]1O[C@@H](N2C=NC3=C2N=CN=C3N)[C@H](O)[C@@H]1OP(=O)([O-])[O-]
- a reduced electron-transfer flavoprotein (MNXM2229; metacycM:ETF-Reduced), C13H13N4O2*, charge 0, SMILES [*]CN1C2=C(C=C(C)C(C)=C2)NC2=C1NC(=O)NC2=O
- (2S)-2-methylbutanoyl-CoA (MNXM1364163; chebi:88166), C26H40N7O17P3S, charge -4, SMILES CC[C@H](C)C(=O)SCCNC(=O)CCNC(=O)[C@H](O)C(C)(C)COP(=O)([O-])OP(=O)([O-])OC[C@H]1O[C@@H](N2C=NC3=C2N=CN=C3N)[C@H](O)[C@@H]1OP(=O)([O-])[O-]
- an oxidized electron-transfer flavoprotein (MNXM53428; metacycM:ETF-Oxidized), C13H10N4O2*, charge -1, SMILES [*]CN1C2=CC(C)=C(C)C=C2N=C2C(=O)[N-]C(=O)N=C21
EC numbers: 1.3.8.-; 1.3.8.5 (short-chain 2-methylacyl-CoA dehydrogenase)

The same reaction in each source database:
- MetaCyc 2-METHYLACYL-COA-DEHYDROGENASE-RXN (Branched-chain acyl-CoA dehydrogenase): (2S)-2-methylbutanoyl-CoA + an oxidized electron-transfer flavoprotein + H+ <=> (E)-2-methylcrotonoyl-CoA + a reduced electron-transfer flavoprotein
- ModelSEED rxn17390 (2-methyl branched chain acyl-CoA dehydrogenase; 2-METHYLACYL-COA-DEHYDROGENASE-RXN.c; 2-methyl-branched-chain-enoyl-CoA reductase; 2-methylbutanoyl-CoA:(acceptor) oxidoreductase; 2-methylbutanoyl-CoA:acceptor oxidoreductase; Branched-chain acyl-CoA dehydrogenase; branched-chain acyl-CoA dehydrogenase): H+ + 2-Methylbutyryl-CoA + ETF-Oxidized = Tiglyl-CoA + ETF-Reduced
